# LiuR regulon

Organism: Cupriavidus taiwanensis
Source: RegPrecise 3
Regulator type: Transcription factor
Size: 20 genes in 5 operons
Method: comparative genomics reconstruction; positions are relative to the first gene's start codon

Regulated operons:
Operon liuR
  Sites: GTTGACGCTAACGTAAAC at -98 (score 6.4); GCTAACGTAAACGTCAAC at -92 (score 5.1)
  liuR (RALTA_A0108): Transcriptional regulator, MerR family
Operon mcm-hit-paaH1
  Sites: ATTTACGTTAACGTCAAC at -136 (score 6.1); GTTAACGTCAACGTCATA at -130 (score 4.2)
  mcm (RALTA_A0218): Methylmalonyl-CoA mutase (EC 5.4.99.2)
  hit (RALTA_A0219): Bis(5'-nucleosyl)-tetraphosphatase (asymmetrical) (EC 3.6.1.17)
  paaH1 (RALTA_A0220): 3-hydroxybutyryl-CoA dehydrogenase (EC 1.1.1.157)
Operon RALTA_A0107
  Sites: GTTGACGTTTACGTTAGC at -132 (score 6.2); GTTTACGTTAGCGTCAAC at -126 (score 5.5)
  RALTA_A0107: Metallo-beta-lactamase family protein
Operon paaI-liuA-aceK-cah-ivdA-RALTA_A0114-ivdC-RALTA_A0116-RALTA_A0117-RALTA_A0118-RALTA_A0119-liuB-RALTA_A0121-liuC
  Sites: ATTGACGTTTACGTAAAC at -90 (score 6.6); GTTTACGTAAACGTAAAT at -84 (score 5.5)
  paaI (RALTA_A0109): Phenylacetic acid degradation-related protein
  liuA (RALTA_A0110): Isovaleryl-CoA dehydrogenase (EC 1.3.99.10); Butyryl-CoA dehydrogenase (EC 1.3.99.2)
  aceK (RALTA_A0111): Isocitrate dehydrogenase phosphatase (EC 2.7.11.5)/kinase (EC 3.1.3.-)
  cah (RALTA_A0112): Carbonic anhydrase (EC 4.2.1.1)
  ivdA (RALTA_A0113): Acetyl-CoA C-acyltransferase (EC 2.3.1.16)
  RALTA_A0114: Dehydrogenases with different specificities (related to short-chain alcohol dehydrogenases)
  ivdC (RALTA_A0115): Isovaleryl-CoA dehydrogenase (EC 1.3.99.10); Butyryl-CoA dehydrogenase (EC 1.3.99.2)
  RALTA_A0116: 2-Hydroxychromene-2-carboxylate isomerase
  RALTA_A0117: Putative phosphatase YieH
  RALTA_A0118: hypothetical protein
  RALTA_A0119: Maleylacetoacetate isomerase (EC 5.2.1.2) / Glutathione S-transferase
  liuB (RALTA_A0120): Methylcrotonyl-CoA carboxylase carboxyl transferase subunit (EC 6.4.1.4)
  RALTA_A0121: Dienelactone hydrolase or related enzyme
  liuC (RALTA_A0122): Methylglutaconyl-CoA hydratase (EC 4.2.1.18)
Operon paaH
  Sites: CTTAACGTTTACGTAAAC at -44 (score 6.1); GTTTACGTAAACGGAAAC at -38 (score 5.3)
  paaH (RALTA_A0558): 3-hydroxyacyl-CoA dehydrogenase

Biological process: Branched-chain amino acid degradation
Regulator family: MerR
Regulator locus tag: RALTA_A0108
Regulog: LiuR - Ralstonia
